Disrupted, initiation of meiosis of oogonia in the ovary leads to Decreased, size of the ovarian reserve
Key event relationship 2481, AOP-Wiki
Upstream event: Disrupted, initiation of meiosis of oogonia in the ovary
Downstream event: Decreased, size of the ovarian reserve

Taxa (evidence): human (high), mouse (high), rat (high)
Life stages: Foetal (high)
Sex: Female (high)

Part of:
- Decreased ALDH1A (RALDH) activity leading to decreased fertility via disrupted meiotic initiation of fetal oogonia (AOP 398)

Description:
The establishment of the primordial follicle pool is a multistep process that spans from early fetal life to reproductive maturity. This period of time varies greatly between species, lasting only a few weeks in mice and rats, but years in humans (Tingen et al, 2009). One important process is for the mitotic primordial germs cells to enter meiosis prior to cyst formation (Findlay et al, 2015; Tingen et al, 2009). Notably, in females there is a massive loss of oocytes between cyst formation and time of maturity, and the exact mechanisms behind this oocyte degradation is not well understood (Findlay et al, 2015; Sun et al, 2017).

Evidence collection:
A scoping search was conducted 8 June 2021 in PubMed using the search term “meiosis AND follicle pool”. This relatively broad search resulted in 71 hits. Relevance was assessed based on title, abstract and full text. A key number of articles (12 of the 71) were used to backtrack references and determine optimized search terms with more narrow focus, resulting in searching articles relevant for “Adult AND reduced follicles AND fertility” and “Fetal AND/OR developmental AND reduced follicles AND fertility”.

Weight of evidence:
It is well established that disruption to meiosis during oocyte development can lead to sub-/infertility in females at reproductive age. There are numerous gene mutation in mice showing links between meiotic defects and fertility phenotypes, as well as associations to female fertility phenotypes in humans (Adelfalk et al, 2011).

Biological plausibility:
Although the entry into meiosis is required for oocyte development, the relationship between meiotic entry and final oocyte reserve remains unclear. However, there are strong correlations between disrupted meiosis and infertility (or aneuploidy) in females (Handel & Schimenti, 2010). For instance, in mice, ablation of Stra8 prevents oocytes from entering meiosis in the fetal ovaries and mature females are infertile (Baltus et al, 2006; Zhou et al, 2008). Mutation in Atm, a gene involved in recombination during meiosis, results in complete loss of primary oocytes in mice, and greatly reduced follicle pool in humans (Adelfalk et al, 2011; Agamanolis & Greenstein, 1979; Aguilar et al, 1968; Xu et al, 1996). Other examples include Fanca and Fancd2 genes that are involved in recombination. Mutations to these genes lead to oocyte degeneration and subfertility in mice (Cheng et al, 2000; Houghtaling et al, 2003; Wong et al, 2003).
Mice with Lhx8 ablation display total loss of oocytes. Lhx8-/- mice maintain oocytes during fetal development, but loose the oocytes shortly after birth by autophagy, likely because the oocytes have failed to enter meiosis in utero (Choi et al, 2008; D'Ignazio et al, 2018). Fzr1 is a regulator of mitotic cell division. When conditionally ablated from the germ cells, female mice display premature ovarian failure by 5 months of age and are subfertile; oocytes are lost in utero during early meiotic prophase I (Holt et al, 2014).
CYP51 (lanosterol 14 α-demethylase) is expressed by fetal oocytes and is involved in meiotic regulation (Mu et al, 2018). Inhibition of CYP51 activity reduces the formation of primordial follicles (Zhang et al, 2009) by disrupting entry into diplotene stage (Mu et al, 2018).

Empirical evidence:
Study type | Species | Compound | Effect Dose | Duration | Results | Reference
In vivo | Mouse | di(2-ethylhexyl) phthalate (DEHP) | | | Delayed meiotic progression at 17.5 dpc (reduced Stra8 expression at time of initiation, 13.5 dpc) | (Zhang et al, 2015)
In vivo | Mouse | Bisphenol A (BPA) | 0.08 mg/kg/d | 12.5-17.5 dpc | Delayed meiotic progression at 17.5 dpc (incl. decreased Stra8 expression) | (Zhang et al, 2012)
In vivo | Mouse | Paracetamol | 350 mg/kg/d | 13.5-21.5 dpc | Delayed meiotic entry and reduced fertility | (Dean et al, 2016)
In vivo | Mouse | Indomethacin | 0.8 mg/kg/d | 15.5-18.5 dpc | Delayed meiotic entry and reduced fertility | (Dean et al, 2016)
fetal ovary culture | Mouse | RS21745 (CYP51 inhibitor) | 10 µM | 3 days | Oocytes arrest at zygote stage (delayed meiotic progression). | (Mu et al, 2018)
fetal ovary culture | Mouse | RS21745 (CYP51 inhibitor) | 1, 25, 50 µM | 2 days exposure + 5 days no exposure | Dose dependent reduction in follicle numbers; significant in 25 and 50 µM groups | (Zhang et al, 2009)

Uncertainties and inconsistencies:
The mechanisms and outcomes of meiosis I disruption may vary significantly across species, making it challenging to generalize findings from animal models to humans. Also, the extent of disruption that is required to significantly affect the ovarian reserve remains uncertain, as there may be potential threshold effects influenced by genetic, epigenetic, and environmental factors.
Timing of disruption to meiosis I initiation in oocytes may influence to what extent the ovary reserve is ultimately affected.
Methods to quantify the ovarian reserve (e.g. follicle count, AMH levels) may not directly reflect the impact of meiotic disruption, leading to inconsistencies in observed effects.

Known modulating factors:
Variations in genes involved in meiotic regulation (e.g., SYCP3, MSH5, DAZL) may influence sensitivity to disruptions, including species differences, as may variations in epigenetic status of oocytes.

Quantitative understanding:
The quantitative understanding of this KER remains poorly understood, not least because the quantification of actual oocyte numbers at various stages of development are very difficult to perform.

Response-response relationship:
The ovarian follicle pool (ovarian reserve) refers to the final number of primordial follicles in the mature ovary and is established through a series of events. In most mammals, it is determined during gestation or just after birth and relies on i) how many germ cells were established during embryogenesis, ii) their proliferation during migration and early ovary development, iii) death rate during oogenesis and iv) formation of primordial follicles at nest breakdown (Findlay et al, 2015). The last two stages, which includes nest formation and breakdown, is largely influenced by the mitotic-meiotic transition, in that oocytes that have failed to enter meiosis may contribute to the cysts population, but only high quality oocytes in meiotic prophase are spared during cyst breakdown (Findlay et al, 2015). Thus, there is a response-response relationship between meiotic entry and final follicle pool, albeit the quantitative relationship is not that well understood.

Time scale:
The time-scale for oocyte mitotic-meiotic transition and subsequent nest breakdown varies between species, but generally takes place from mid gestation to around the time of birth. In mice, meiosis and nest formation is initiated from around E13, whereas in humans it initiates at around GW12-14 (Childs et al, 2012; Findlay et al, 2015; Grive & Freiman, 2015; Pepling, 2006; Tingen et al, 2009). Nest breakdown starts just before birth in mice and completes around postnatal day 5 (Grive & Freiman, 2015; Pepling, 2006). In humans, nest breakdown takes place during second trimester (Grive & Freiman, 2015; Tingen et al, 2009).

Feedback loops:
No (known) relevant feedback loop.

Taxonomic applicability:
Female mammals during fetal life, as this corresponds to initiation of meiosis prophase I in oocytes of the ovaries.

References:
Adelfalk C, Ahmed EA, Scherthan H (2011) Reproductive Phenotypes of Mouse Models Illuminate Human Infertility. J Reproduktionsmed Endokrinol 8: 376-383
Agamanolis DP, Greenstein JI (1979) Ataxia-telangiectasia. Report of a case with Lewy bodies and vascular abnormalities within cerebral tissue. J Neuropathol Exp Neurol 38: 475-489
Aguilar MJ, Kamoshita S, Landing BH, Boder E, Sedgwick RP (1968) Pathological observations in ataxia-telangiectasia. A report of five cases. J Neuropathol Exp Neurol 27: 659-676
Baltus AE, Menke DB, Hu YC, Goodheart ML, Carpenter AE, de Rooij DG, Page DC (2006) In germ cells of mouse embryonic ovaries, the decision to enter meiosis precedes premeiotic DNA replication. Nat Genet 38: 1430-1434
Cheng NC, van de Vrugt HJ, van der Valk MA, Oostra AB, Krimpenfort P, de Vries Y, Joenje H, Berns A, Arwert F (2000) Mice with a targeted disruption of the Fanconi anemia homolog Fanca. Hum Mol Genet 9: 1805-1811
Childs AJ, Kinnell HL, He J, Anderson RA (2012) LIN28 is selectively expressed by primordial and pre-meiotic germ cells in the human fetal ovary. Stem Cells Dev 21: 2343-2349
Choi Y, Ballow DJ, Xin Y, Rajkovic A (2008) Lim homeobox gene, lhx8, is essential for mouse oocyte differentiation and survival. Biol Reprod 79: 442-449
D'Ignazio L, Michel M, Beyer M, Thompson K, Forabosco A, Schlessinger D, Pelosi E (2018) Lhx8 ablation leads to massive autophagy of mouse oocytes associated with DNA damage. Biol Reprod 98: 532-542
Dean A, van den Driesche S, Wang Y, McKinnell C, Macpherson S, Eddie SL, Kinnell HL, Hurtado-Gonzalez P, Chambers TJ, Stevenson K, Wolfinger E, Hrabalkova L, Calarrao A, Bayne RA, Hagen CP, Mitchell RT, Anderson RA, Sharpe RM (2016) Analgesic exposure in pregnant rats affects fetal germ cell development with inter-generational reproductive consequences. Sci Rep 6: 19789
Findlay JK, Hutt KJ, Hickey M, Anderson RA (2015) How Is the Number of Primordial Follicles in the Ovarian Reserve Established? Biol Reprod 93: 111
Grive KJ, Freiman RN (2015) The developmental origins of the mammalian ovarian reserve. Development 142: 2554-2563
Handel MA, Schimenti JC (2010) Genetics of mammalian meiosis: regulation, dynamics and impact on fertility. Nat Rev Genet 11: 124-136
Holt JE, Pye V, Boon E, Stewart JL, García-Higuera I, Moreno S, Rodríguez R, Jones KT, McLaughlin EA (2014) The APC/C activator FZR1 is essential for meiotic prophase I in mice. Development 141: 1354-1365
Houghtaling S, Timmers C, Noll M, Finegold MJ, Jones SN, Meyn MS, Grompe M (2003) Epithelial cancer in Fanconi anemia complementation group D2 (Fancd2) knockout mice. Genes Dev 17: 2021-2035
Mu X, Wen J, Chen Q, Wang Z, Wang Y, Guo M, Yang Y, Xu J, Wei Z, Xia G, Yang M, Wang C (2018) Retinoic acid-induced CYP51 nuclear translocation promotes meiosis prophase I process and is correlated to the expression of REC8 and STAG3 in mice. Biol Open 7: bio035626
Pepling ME (2006) From primordial germ cell to primordial follicle: mammalian female germ cell development. Genesis 44: 622-632
Sun YC, Sun XF, Dyce PW, Shen W, Chen H (2017) The role of germ cell loss during primordial follicle assembly: a review of current advances. Int J Biol Sci 13: 449-457
Tingen C, Kim A, Woodruff TK (2009) The primordial pool of follicles and nest breakdown in mammalian ovaries. Mol Hum Reprod 15: 795-803
Wong JCY, Alon N, Mckerlie C, Huang JR, Meyn MS, Buchwald M (2003) Targeted disruption of exons 1 to 6 of the Fanconi Anemia group A gene leads to growth retardation, strain-specific microphthalmia, meiotic defects and primordial germ cell hypoplasia. Hum Mol Genet 12: 2063-2076
Xu Y, Ashley T, Brainerd EE, Bronson RT, Meyn MS, Baltimore D (1996) Targeted disruption of ATM leads to growth retardation, chromosomal fragmentation during meiosis, immune defects, and thymic lymphoma. Genes Dev 10: 2411-2422
Zhang H, Xu B, Xie H, Zhou B, Quyang H, Ning G, Li G, Zhang M (2009) Lanosterol metabolic product(s) is involved in primordial folliculogenesis and establishment of primordial follicle pool in mouse fetal ovary. Mol Reprod Dev 76: 514-521
Zhang HQ, Zhang XF, Zhang LJ, Chao HH, Pan B, Feng YM, Li L, Sun XF, Shen W (2012) Fetal exposure to bisphenol A affects the primordial follicle formation by inhibiting the meiotic progression of oocytes. Mol Biol Rep 39: 5651-5657
Zhang XF, Zhang T, Han Z, Liu JC, Liu YP, Ma JY, Li L, Shen W (2015) Transgenerational inheritance of ovarian development deficiency induced by maternal diethylhexyl phthalate exposure. Reprod Fertil Dev 27: 1213-1221
Zhou Q, Nie R, Li Y, Friel P, Mitchell D, Hess RA, Small C, Griswold MD (2008) Expression of Stimulated by Retinoic Acid Gene 8 (Stra8) in Spermatogenic Cells Induced by Retinoic Acid: An In Vivo Study in Vitamin A-Sufficient Postnatal Murine Testes. Biol Reprod 79: 35-42